Organism: Homo sapiens

Regulation collected from pathway and interaction resources:
- HPCA (Neuron-specific calcium-binding protein hippocalcin) activates [this gene product] [CA1, Cui2007, HPRD, Wang; PMID 10899114, 15280366]
- MAP3K7 (Mitogen-activated protein kinase kinase kinase 7) acts on [this gene product] [HPRD, PhosphoPoint; PMID 11865055]
- Signalling regulators without a cited paper, each inhibits [this gene product]: MAPK8 [Wang]
- Signalling regulators without a cited paper, each activates [this gene product]: PAX2 [Wang]
- CTNNB1 (Catenin beta-1) induces transcription of [this gene product] [TFactS; PMID 12907606]
- PAX2 (Paired box protein Pax-2) induces transcription of [this gene product] [ExTRI, NTNU.Curated; PMID 16735463]
- TCF7L2 (Transcription factor 7-like 2) induces transcription of [this gene product] [TFactS; PMID 12907606]
- TEAD1 (Transcriptional enhancer factor TEF-1) induces transcription of [this gene product] [ExTRI, HOCOMOCO, NTNU.Curated, TRRUST, DoRothEA confidence C; PMID 23994529]
- hsa-miR-1-3p targets the mRNA of [this gene product] [miRTarBase; PMID 26459459]
- hsa-miR-145 targets the mRNA of [this gene product] [miRTarBase; PMID 26459459]
- hsa-miR-221 targets the mRNA of [this gene product] [miR2Disease, miRTarBase, ncRDeathDB; PMID 18759060]
- hsa-miR-221* targets the mRNA of [this gene product] [ncRDeathDB; PMID 18759060]
- hsa-miR-4328 targets the mRNA of [this gene product] [miRTarBase; PMID 31797406]
- hsa-miR-520f-3p targets the mRNA of [this gene product] [ncRDeathDB; PMID 25137037]
- hsa-miR-520f-5p targets the mRNA of [this gene product] [ncRDeathDB; PMID 25137037]
- Binding partners, no direction known: [this gene product] [HINT, HPRD; PMID 12445469, 15280366]

Intercellular roles and location: intracellular, receptor, transmembrane

Target: NAIP
Identifier: Q13075
Protein name: Baculoviral IAP repeat-containing protein 1